Differential effects of extracellular adenosine metabolism on immune suppression and immune response in the tumor microenvironment
Targeting the Purinergic Axis with Phenolic Compounds to Disrupt the Oxidative-Inflammatory Cycle in Thyroid Cancer. Júlia Leão Batista Simões, et al. Int J Mol Sci. 2025 Sep;26(17). PMC12429636, F5

Differential effects of extracellular adenosine metabolism on immune suppression and immune response in the tumor microenvironment. The left panel illustrates a state of Immune Suppression. Extracellular ATP (eATP) is hydrolyzed by CD39 to ADP and subsequently by CD73 to adenosine (Ado). Adenosine binds to the A2A adenosine receptor (A2AR) on immune cells, activating downstream signaling pathways such as PKA and MAPK. This activation leads to the suppression of anti-tumor immune responses, promoting tumor survival through mechanisms like activation of Akt/mTOR and the transcription of anti-apoptotic genes, pro-angiogenic factors, and genes involved in cell proliferation via NF-κB. Reactive oxygen species (ROS) may also contribute to this suppressive environment. The right panel illustrates the therapeutic goal: using agents like phenolic compounds to inhibit CD73 and/or immune checkpoint inhibitors (ICIs) like anti-programmed cell death protein 1 (PD-1) antibodies to block the PD-1/programmed death-ligand 1 (PD-L1) axis. This combined intervention “heats up” the tumor, allowing immune cells to recognize and eliminate thyroid cancer cells. This shift promotes an active immune response, potentially leading to increased ROS production and the expression of pro-apoptotic genes (e.g., via altered NIS gene expression or other mechanisms, though the specific link to NIS requires further context from the broader study) and other molecules that favor tumor cell death and an effective anti-tumor immune response. Created with BioRender.com (accessed on 1 August 2025)

Candidate Homo sapiens genes, from OCR of the figure and alias matching: ADO, BAX, MTOR
